Schematic illustration depicting the synthesis of SA nanoparticles and the intricate mechanism underlying PD-L1 degradation
A bifunctional peptide–selenium nanocomposite for lysosomal degradation of PD-L1 and enhanced cancer immunotherapy. Yang Wang, et al. Front Immunol. 2025;16(NA). PMC12605528, F1

Schematic illustration depicting the synthesis of SA nanoparticles and the intricate mechanism underlying PD-L1 degradation. This schematic outlines the synthesis procedure of SA nanoparticles and their proposed mechanism for promoting PD-L1 degradation via the lysosomal pathway. The process involves the cellular uptake of SA, internalization into endosomal compartments, and subsequent trafficking to lysosomes, where PD-L1 is degraded. Ultimately, this degradation enhances antitumor immune responses by alleviating immune checkpoint inhibition. The schematic was created using Adobe Illustrator

Candidate Homo sapiens genes, from OCR of the figure and alias matching: VIT, PDCD1, RPL17, HSPA8, CD274
